EC 2.3.1.48: histone acetyltransferase (BRENDA) (part 3 of 26)

Natural substrates and products:
- ATAC2 associates with GCN5 and other proteins linked to chromatin metabolism; Mus musculus, Homo sapiens [Guelman 2009]
- Brahma is a target of enzyme Kat6B; Homo sapiens [Simo-Riudalbas 2015]
- Esa1 is the catalytic subunit of at least two multiprotein complexes, NuA4 and Piccolo NuA4, picNuA4; Saccharomyces cerevisiae [Decker 2008]
- GCN5 directly binds to and increases the histone H3 and H4 acetylation of the cyclin E1, cyclin D1, and E2F1 promoters; Homo sapiens [Chen 2013]
- GCN5 directly targets HSFA3 and UVH6 and affects their H3K9 and H3K14 acetylation levels; Arabidopsis thaliana [Hu 2015]
- HATs perform a conserved mechanism of acetyl-transfer, where the lysine-containing substrate directly attacks enzyme-bound acetyl-CoA. The ability of HATs to form distinct multi-subunit complexes provide a means to regulate HAT activity by altering substrate specificity, targeting to specific loci, enhancing acetyltransferase activity, restricting access of non-target proteins, and coordinating the multiple enzyme activities of the complex; Saccharomyces cerevisiae [Berndsen 2008]
- HBO1 histone acetylase is involved in DNA replication licensing and associates with replication origins, located within the HPRT1 coding sequence, specifically during the G1 phase of the cell cycle in a manner that depends on the replication licensing factor Cdt1, but is independent of the Cdt1 repressor geminin; Homo sapiens [Miotto 2008]
- HBO1 occurs as a component of a multiprotein complex with histone H3 and H4 acetyltransferase activity in 293 cells. The mammalian complex corresponding to the yeast NuA4 complex contains the MYST HAT Tip60; Homo sapiens [Voss 2009]
- HBO1, Sas2 and Sas3 are involved in transcriptional repression enhancing Sir1-mediated epigenetic gene silencing. NuA3 and NuA4 complexes contain the MYST HATs Sas3 and Esa1, respectively. Sas2 histone acetylation of H4K16 opposed by Sir2 deacetylation of H4K16 at the euchromatin/heterochromatin interface maintains the boundary between regions of transcriptionally active and silent telomeric chromatin. Esa1 plays a role in maintaining the integrity of the DNA, rather than open chromatin structure and high-level transcriptional activity; Saccharomyces cerevisiae [Voss 2009]
- MOZ and MORF genes are rearranged by chromosome abnormalities associated with several types of leukemia; Homo sapiens [Pelletier 2003]
- MOZ specifically interacts and associates with transcription factors such as AML1, PU.1, p53, Runx2 and NF-kappaB, functioning as their transcriptional coactivator and cooperatively activating target gene transcription; Mus musculus [Katsumoto 2008]
- MYST-related histone acetyltransferase complex NuA4: required for cell growth, required for p53-dependent transcription activation in yeast, presumably through its Yng2 subunit, homolog of the tumor suppressor ING1. GNAT-related histone acetyltransferase complex SAGA can stimulate Gal4-VP16 activation in a manner dependent on HAT activity. D´SAGA can be recruited by several yeast activators. SAGA is targeted to promoter regions proximal to the activator binding site. Once targeted, SAGA acetylates histone h3 in the vicinity of the promoter. Targeted acetylation by SAGA stabilizes its binding and that of a targeted SWI/SNF chromatin-remodeling complex. SAGA is required for both activation of the yeast ARG1 promoter by Gcn4 activator and repression by the ArgR/Mcm1 repressor complex; Saccharomyces cerevisiae [Carrozza 2003]
- MYST-related histone acetyltransferase complex Tip60 also acts as a transcriptional coactivator in several systems including class I nuclear hormone receptors, NF-kappaB and at the superoxide dismutase gene. Tip 60 has been implicated in Alzheimer disease because it stimulates transcription when asociated with the cleaved cytoplasmic tail fragment of the amyloid-beta precursor protein; Homo sapiens [Carrozza 2003]
- MYST1 is a part of multiprotein complexes that accomplish functions of male X chromosome activation and thereby functions of dosage compensation in Drosophila and, in mammals, global acetylation of histone H4 K16. Functional links between MYST1 and proteins ATM and p53. Interactions between MSL1 and MYST1 within the MSL complex in Drosophila melanogaster, the compensasome includes proteins MSL1, MSL2, MSL3, MLE, MOF, a histone acetyltransferase homologous to MYST1, JIL1, and two non-coding RNA: roX1 and roX2, structure and function of the compensasome, detailed overview. Cell interactome fragments including protein homologs of hampin and MYST1, overview; Drosophila melanogaster [Dmitriev 2008]
- MYST1 is a part of multiprotein complexes that accomplish functions of male X chromosome activation and thereby functions of dosage compensation in Drosophila and, in mammals, global acetylation of histone H4 K16. Functional links between MYST1 and proteins ATM and p53. MYST1 interacts with WDR5. Cell interactome fragments including protein homologs of hampin and MYST1, overview; Homo sapiens [Dmitriev 2008]
- Mst1 interacts with a number of proteins involved in chromosome integrity and centromere function, including the methyltransferase Skb1, the recombination mediator Rad22, Sc Rad52, the chromatin assembly factor Hip1, Sc Hir1, and the Msc1 protein related to a family of histone demethylases, detailed interaction analysis, overview; Schizosaccharomyces pombe [Gomez 2008]
- PCAF is present in USF1/PRMT1 complexes; Mus musculus [Li 2010]
- Rtt109 facilitates error-free replication to prevent CAG/CTG repeat contractions. The Rtt107/Rtt101 complex is recruited to stalled replication forks in an Rtt109-dependent manner; Saccharomyces cerevisiae, Saccharomyces cerevisiae BY4705 [Yang 2010]
- Tip60 is part of the evolutionarily conserved NuA4 complex; Homo sapiens [Achour 2009]
- Tip60 plays a role in the control of cell-related events; Homo sapiens [Lemercier 2003]
- Tip60, in complex with homologues of the mammalian Tip60 complex, exhibits functional redundancy with two other groups of genes, known as synthetic multivulva A and B genes, synMUV. Therefore, the genes encoding proteins of the Tip60 complex are termed class C synMUV genes. SynMUV A and B counteract EGF to Ras to MAPK signaling and the Tip60 complex is a chromatin-modifying complex; Caenorhabditis elegans [Voss 2009]
- a homologue of Moz, zMoz, occurs in zebrafish to perform a potential Moz function in the trunk region; Danio rerio, Danio rerio zMoz [Voss 2009]
- acetylation of proteins by the enzyme plays a critical role in the regulation of gene expression; Homo sapiens [Karanam 2006]
- affects the inflorescence meristem and stamen development in Arabidopsis thaliana; Arabidopsis thaliana [Cohen 2009]
- besides the male-specific lethal, MSL, HAT complex, MOF is also a component of the second HAT complex, designated the non-specific lethal, NSL complex, substrate specificity of the NSL complex, overview. Assembly of the MOF HAT into MSL or NSL complexes controls its substrate specificity; Homo sapiens [Cai 2009]
- deregulated HAT activity plays a role in the development of a range of cancers; Homo sapiens [Stimson 2005]
- enzyme activity is regulated by phosphorylation and interaction with other regulating protein factors; Homo sapiens, Saccharomyces cerevisiae, Homo sapiens GCN5 [Berger 1999]
- enzyme p300 can directly interact with myocardin, and consequently induce the acetylation of myocardin and nucleosomal histones surrounding SRF-binding sites. Acetylation of both histone and myocardin by p300; Homo sapiens [Liu 2013]
- histone acetylation and deacetylation is an epigenetic mechanism in volved in regulation of mIRNA production. GCN5 has a general repressive effect on microRNAs, miRNAs, and it targets a subset of MIRNA genes, GCN5 is required for acetylation of histone H3 lysine 14 at these loci, overview; Arabidopsis thaliana [Kim 2009a]
- histones H3 and H4 and their chaperone Asf1, including RbAp48, a regulatory subunit of Hat1 enzyme, are associated with Hat1 in the cytosol of chicken cells. Hat1 regulates integrity of cytosolic histone H3-H4 containing complex, effect of Hat1 on status for the cytosolic histones H3/H4 pre-deposition complexes with respective chaperone proteins, overview; Gallus gallus [Barman 2008]
- in addition to Asf1, Rtt109 is also functionally linked to Rtt101, Mms1, and Mms22; Saccharomyces cerevisiae [Fillingham 2008]
- in response to DNA damage, Tip60 acetylates ATM, a DNA damage related kinase, allowing for phosphorylation of Chk2 and p53 by ATM. HATs perform a conserved mechanism of acetyl-transfer, where the lysine-containing substrate directly attacks enzyme-bound acetyl-CoA. The ability of HATs to form distinct multi-subunit complexes provide a means to regulate HAT activity by altering substrate specificity, targeting to specific loci, enhancing acetyltransferase activity, restricting access of non-target proteins, and coordinating the multiple enzyme activities of the complex; Homo sapiens [Berndsen 2008]
- increase in eNOS mRNA, caused by shear stress, is completely blocked by pharmacological inhibition of p300/HAT activity with curcumin or by p300 small interfering RNA; Homo sapiens [Chen 2008]
- isoform GCN5 is not the enzyme responsible for histone acetylation at cold-regulated genes COR promoters during cold acclimation; Arabidopsis thaliana [Pavangadkar 2010]
- mechanistically, p300 acts as a transcriptional coactivator through the direct interaction with a diverse set of transcription factors and RNA polymerase II transcription machinery; Homo sapiens [Arif 2009]
- soluble histone H4 Hat1-dependently acetylated on Lys12 is present in cells arrested at all cell cycle stages, G1, S, G2/M and also G0. Histone H3 seems to be no substrate for the HAT-B complex; Saccharomyces cerevisiae [Poveda 2008]
- specific role of MOZ-driven acetylation in controlling a desirable balance between proliferation and differentiation during hematopoiesis. MOZ also shows activity either as Runx1 coactivator or in the induction of leukemic transformation via transcriptional intermediary factor 2, TIF2, but is not essentially required; Mus musculus, Mus musculus C57BL/6 [Perez-Campo 2009]
- the enzyme is involved in Sp1 activation of the cyclin D1 promoter, TAF1-dependent histone acetylation facilitates transcription factor binding to the Sp1 sites, thereby activating cyclin D1 transcription and ultimately G1-to-S-phase progression, regulation, overview; Homo sapiens [Hilton 2005]
- the enzyme modulates gene expression in liver nuclei in an epigenetic manner at high blood alcohol levels, no alteratins of MAP kinase levels, overview; Rattus norvegicus [Bardag-Gorce 2007]
- the enzyme plays a role in chromatin structure and gene expression regulation as a catalytic component of multiprotein complexes, some of which also contain Ada2-type transcriptional coactivators; Drosophila melanogaster [Ciurciu 2006]
- the histone acetyltransferase activity of p300 is required for transcriptional repression by the promyelocytic leukemia zinc finger protein; Homo sapiens [Guidez 2005]
- the mammalian complex corresponding to the yeast NuA4 complex contains the MYST HAT Tip60. Myc recruits the Tip60 complex to the chromatin in Rat1 wild-type cells, but not in Rat1 Myc mutant cells. Hbo1 appears to function predominantly in transcriptional repression; Mus musculus [Voss 2009]
- 4 acetyl-CoA + histone H4 -> 4 CoA + tetraacetylhistone H4 (product: NuA4 randomly acetylates free and nucleosomal H4, with a small preference for lysines 5, 8, and 12 over 16); Saccharomyces cerevisiae [Arnold 2011]
- acetyl-CoA + [alpha-tubulin]-L-lysine -> CoA + [alpha-tubulin]-N6-acetyl-L-lysine; Saccharomyces cerevisiae, Saccharomyces cerevisiae D273-10B/A1, Saccharomyces cerevisiae W303-1A [Ouyang 2019]
- acetyl-CoA + [alpha-tubulin]-L-lysine40 -> CoA + [alpha-tubulin]-N6-acetyl-L-lysine40; Homo sapiens [Ouyang 2019]
- acetyl-CoA + [ATM]-L-lysine -> CoA + [ATM]-N6-acetyl-L-lysine; Homo sapiens, Drosophila melanogaster [Fiorentino 2018]
- acetyl-CoA + [AuA]-L-lysine125 -> CoA + [AuA]-N6-acetyl-L-lysine125 (lysine residues at positions 75 and 125 of aurora kinase A (AuA) are acetylated by ARD1, mutational analysis with AUA mutant substrates, overview); Homo sapiens [Lu Vo 2017]
- acetyl-CoA + [AuA]-L-lysine75 -> CoA + [AuA]-N6-acetyl-L-lysine75 (lysine residues at positions 75 and 125 of aurora kinase A (AuA) are acetylated by ARD1, mutational analysis with AUA mutant substrates, overview); Homo sapiens [Lu Vo 2017]
- acetyl-CoA + [beta-catenin]-L-lysine -> CoA + [beta-catenin]-N6-acetyl-L-lysine; Homo sapiens [Fiorentino 2018]
- acetyl-CoA + [c-myc]-L-lysine -> CoA + [c-myc]-N6-acetyl-L-lysine; Homo sapiens, Drosophila melanogaster [Fiorentino 2018]
- acetyl-CoA + [CDC6]-L-lysine -> CoA + [CDC6]-N6-acetyl-L-lysine; Homo sapiens [Fiorentino 2018]
- acetyl-CoA + [connexin 43]-L-lysine -> CoA + [connexin 43]-N6-acetyl-L-lysine; Homo sapiens [Fiorentino 2018]
- acetyl-CoA + [DNMT1]-L-lysine -> CoA + [DNMT1]-N6-acetyl-L-lysine; Homo sapiens, Drosophila melanogaster [Fiorentino 2018]
- acetyl-CoA + [E2F1]-L-lysine -> CoA + [E2F1]-N6-acetyl-L-lysine; Homo sapiens, Drosophila melanogaster [Fiorentino 2018]
- acetyl-CoA + [EGR2]-L-lysine -> CoA + [EGR2]-N6-acetyl-L-lysine; Mus musculus, Mus musculus C57BL/6 [Wang 2017]
- acetyl-CoA + [Foxo1]-L-lysine -> CoA + [Foxo1]-N6-acetyl-L-lysine; Homo sapiens [Fiorentino 2018]
- acetyl-CoA + [HBsu]-L-lysine -> CoA + [HBsu]-N6-acetyl-L-lysine (essential histone-like protein HBsu contains seven acetylation sites in vivo, mutational analysis using mutants hbsK86Q, hbsK41Q, hbsK3Q, hbsK41R, and hbsK37R); Bacillus subtilis, Bacillus subtilis 168 [Carabetta 2019]
- acetyl-CoA + [histone H2A]-L-lysine5 -> CoA + [histone H2A]-N6-acetyl-L-lysine5; Homo sapiens [Fiorentino 2018]
- acetyl-CoA + [histone H2B]-L-lysine -> CoA + [histone H2B]-N6-acetyl-L-lysine; Homo sapiens [Fiorentino 2018]
- acetyl-CoA + [histone H2B]-L-lysine12 -> CoA + [histone H2B]-N6-acetyl-L-lysine12; Homo sapiens [Fiorentino 2018]
- acetyl-CoA + [histone H2B]-L-lysine15 -> CoA + [histone H2B]-N6-acetyl-L-lysine15; Homo sapiens [Fiorentino 2018]
- acetyl-CoA + [histone H3]-L-lysine -> CoA + [histone H3]-N6-acetyl-L-lysine; Homo sapiens, Saccharomyces cerevisiae, Drosophila melanogaster, Saccharomyces cerevisiae ATCC 204508, Mus musculus [Fiorentino 2018, Thorsheim 2016, Inagaki 2016b, Lamparter 2016]
- acetyl-CoA + [histone H3]-L-lysine14 -> CoA + [histone H3]-N6-acetyl-L-lysine14; Arabidopsis thaliana, Homo sapiens, Mus musculus, Plasmodium falciparum, Saccharomyces cerevisiae, Saccharomyces cerevisiae ATCC 204508 [Aquea 2017, Lan 2020, Kumar 2017, Fiorentino 2018, Tao 2017]
- acetyl-CoA + [histone H3]-L-lysine18 -> CoA + [histone H3]-N6-acetyl-L-lysine18; Homo sapiens [Fiorentino 2018]
- acetyl-CoA + [histone H3]-L-lysine20 -> CoA + [histone H3]-N6-acetyl-L-lysine20; Homo sapiens [Madia 2017]
- acetyl-CoA + [histone H3]-L-lysine23 -> CoA + [histone H3]-N6-acetyl-L-lysine23; Saccharomyces cerevisiae, Saccharomyces cerevisiae ATCC 204508 [Fiorentino 2018]
- acetyl-CoA + [histone H3]-L-lysine56 -> CoA + [histone H3]-N6-acetyl-L-lysine56; Saccharomyces cerevisiae, Saccharomyces cerevisiae ATCC 204508 [Fiorentino 2018]
- acetyl-CoA + [histone H3]-L-lysine9 -> CoA + [histone H3]-N6-acetyl-L-lysine9; Toxoplasma gondii, Arabidopsis thaliana, Plasmodium falciparum, Homo sapiens, Saccharomyces cerevisiae, Saccharomyces cerevisiae ATCC 204508, Ictidomys tridecemlineatus [Jeffers 2016b, Aquea 2017, Kumar 2017, Fiorentino 2018, Rouble 2018]
- acetyl-CoA + [histone H4]-L-lysin16 -> CoA + [histone H4]-N6-acetyl-L-lysine16; Mus musculus [Valerio 2017]
- acetyl-CoA + [histone H4]-L-lysine -> CoA + [histone H4]-N6-acetyl-L-lysine; Homo sapiens, Mus musculus, Saccharomyces cerevisiae, Drosophila melanogaster, Saccharomyces cerevisiae ATCC 204508, Saccharomyces cerevisiae BY4741 [Lan 2020, Fiorentino 2018, Tao 2017, Rollins 2017]
- acetyl-CoA + [histone H4]-L-lysine12 -> CoA + [histone H4]-N6-acetyl-L-lysine12; Homo sapiens, Saccharomyces cerevisiae, Drosophila melanogaster, Saccharomyces cerevisiae ATCC 204508 [Ngo 2019, Fiorentino 2018]
- acetyl-CoA + [histone H4]-L-lysine16 -> CoA + [histone H4]-N6-acetyl-L-lysine16; Mus musculus, Homo sapiens, Drosophila melanogaster [Yin 2017, Zhang 2018b, Fiorentino 2018]
- acetyl-CoA + [histone H4]-L-lysine16 -> CoA + [histone H4]-N6-acetyl-L-lysine16 (main substrate); Homo sapiens, Drosophila melanogaster [Fiorentino 2018]
- acetyl-CoA + [histone H4]-L-lysine5 -> CoA + [histone H4]-N6-acetyl-L-lysine5; Homo sapiens, Saccharomyces cerevisiae, Drosophila melanogaster, Saccharomyces cerevisiae ATCC 204508 [Ngo 2019, Fiorentino 2018]
- acetyl-CoA + [histone H4]-L-lysine8 -> CoA + [histone H4]-N6-acetyl-L-lysine8; Homo sapiens, Saccharomyces cerevisiae, Drosophila melanogaster, Saccharomyces cerevisiae ATCC 204508 [Fiorentino 2018]
- acetyl-CoA + [NFkappaB]-L-lysine -> CoA + [NFkappaB]-N6-acetyl-L-lysine; Homo sapiens [Fiorentino 2018]
- acetyl-CoA + [p27]-L-lysine -> CoA + [p27]-N6-acetyl-L-lysine; Homo sapiens [Fiorentino 2018]
- acetyl-CoA + [p53]-L-lysine -> CoA + [p53]-N6-acetyl-L-lysine; Homo sapiens, Drosophila melanogaster [Fiorentino 2018]
- acetyl-CoA + [p53]-L-lysine120 -> CoA + [p53]-N6-acetyl-L-lysine120; Homo sapiens, Drosophila melanogaster [Fiorentino 2018]
- acetyl-CoA + [PGC-1]-L-lysine -> CoA + [PGC-1]-N6-acetyl-L-lysine; Homo sapiens [Fiorentino 2018]
- acetyl-CoA + [PGC-1alpha]-L-lysine -> CoA + [PGC-1alpha]-N6-acetyl-L-lysine; Homo sapiens [Fiorentino 2018]
- acetyl-CoA + [protein]-L-lysine -> CoA + [protein]-N6-acetyl-L-lysine; Homo sapiens, Toxoplasma gondii, Saccharomyces cerevisiae, Saccharomyces cerevisiae D273-10B/A1, Saccharomyces cerevisiae W303-1A, Mus musculus, Ictidomys tridecemlineatus, Saccharomyces cerevisiae BY4741, Bacillus subtilis, Bacillus subtilis 168 [Han 2017, Shrimp 2016, Jeffers 2016b, Ouyang 2019, Liu 2019a, Rouble 2018, Vo 2020, Rollins 2017, Carabetta 2019, Deng 2016]
- acetyl-CoA + [protein]-L-lysine -> CoA + [protein]-N6-acetyl-L-lysine (endogenous GCN5 and EGR2 in iNKT cells); Mus musculus, Mus musculus C57BL/6 [Wang 2017]
- acetyl-CoA + [protein]-L-lysine => CoA + [protein]-N6-acetyl-L-lysine; Homo sapiens [Huang 2019]
- acetyl-CoA + [PTEN]-L-lysine -> CoA + [PTEN]-N6-acetyl-L-lysine (acetylation of the oncosuppressor protein PTEN on two lysine residues (Lys125 and Lys128)); Homo sapiens [Fiorentino 2018]
- acetyl-CoA + [STAT3]-L-lysine -> CoA + [STAT3]-N6-acetyl-L-lysine; Homo sapiens [Fiorentino 2018]
- acetyl-CoA + [TIP5]-L-lysine -> CoA + [TIP5]-N6-acetyl-L-lysine; Homo sapiens, Drosophila melanogaster [Fiorentino 2018]
- acetyl-CoA + [TRRAP]-L-lysine -> CoA + [TRRAP]-N6-acetyl-L-lysine; Homo sapiens, Drosophila melanogaster [Fiorentino 2018]
- acetyl-CoA + beta-site amyloid precursor protein-cleaving enzyme 1 -> CoA + acetylated beta-site amyloid precursor protein-cleaving enzyme 1; Homo sapiens [Ko 2009]
- acetyl-CoA + c-Myc -> CoA + acetylated c-Myc (acetylation by Tip60 increases c-Myc protein stability in transfected H-1299 human lung carcinoma cells); Mus musculus [Voss 2009]
- acetyl-CoA + histone -> CoA + acetylhistone; Rattus norvegicus, Mus musculus, Homo sapiens, Saccharomyces cerevisiae [Fukushima 1980, Ravindra 2009, Ginsburg 2009, Secci 2014, Wapenaar 2015]
- acetyl-CoA + histone -> CoA + acetylhistone (Esa1 protein is involved in cell cycle regulation); Saccharomyces cerevisiae [Clarke 1999]
- acetyl-CoA + histone -> CoA + acetylhistone (histone H1 is not acetylated in vivo); Homo sapiens, Homo sapiens GCN5 [Herrera 1997]
- acetyl-CoA + histone -> CoA + acetylhistone (histone acetylation on Lys16 by Sas2); Saccharomyces cerevisiae [Voss 2009]
- acetyl-CoA + histone -> CoA + acetylhistone (important role of the enzyme for chromatin modulating activity); Aspergillus nidulans [Trojer 2004]
- acetyl-CoA + histone -> CoA + acetylhistone (most likely involved in acetylation of newly synthesized histones in cytoplasm prior to chromatin assembly); Drosophila melanogaster [Wiegand 1981]
- acetyl-CoA + histone -> CoA + acetylhistone (neutralization of positively charged lysine residues by acetylation lowering the affinity of histone octamers for the negatively charged DNA); Homo sapiens, Saccharomyces cerevisiae, Tetrahymena sp., Homo sapiens GCN5 [Berger 1999]

References:
[Fukushima 1980] Fukushima, M.; Ota, K.; Fujimoto, D.; Horiuchi, K. Nucleosome-histone acetyltransferase from rat liver chromatin (1980), Biochem. Biophys. Res. Commun., 92, 1409-1414.
[Wiegand 1981] Wiegand, R.C.; Brutlag, D.L. Histone acetylase from Drosophila melanogaster specific for H4 (1981), J. Biol. Chem., 256, 4578-4583.
[Herrera 1997] Herrera, J.E.; Bergel, M.; Yang, X.J.; Nakatani, Y.; Bustin, M. The histone acetyltransferase activity of human GCN5 and PCAF is stabilized by coenzymes (1997), J. Biol. Chem., 272, 27253-27258.
[Berger 1999] Berger, S.L. Gene activation by histone and factor acetyltransferases (1999), Curr. Opin. Cell Biol., 11, 336-341.
[Clarke 1999] Clarke, A.S.; Lowell, J.E.; Jacobson, S.J.; Pillus, L. Esa1p is an essential histone acetyltransferase required for cell cycle progression (1999), Mol. Cell. Biol., 19, 2515-2526.
[Trojer 2004] Trojer, P.; Dangl, M.; Bauer, I.; Graessle, S.; Loidl, P.; Brosch, G. Histone methyltransferases in Aspergillus nidulans: evidence for a novel enzyme with a unique substrate specificity (2004), Biochemistry, 43, 10834-10843.
[Lemercier 2003] Lemercier, C.; Legube, G.; Caron, C.; Louwagie, M.; Garin, J.; Trouche, D.; Khochbin, S. Tip60 acetyltransferase activity is controlled by phosphorylation (2003), J. Biol. Chem., 278, 4713-4718.
[Pelletier 2003] Pelletier, N.; Champagne, N.; Lim, H.; Yang, X.J. Expression, purification, and analysis of MOZ and MORF histone acetyltransferases (2003), Methods, 31, 24-32.
[Carrozza 2003] Carrozza, M.J.; Utley, R.T.; Workman, J.L.; Cote, J. The diverse functions of histone acetyltransferase complexes (2003), Trends Genet., 19, 321-329.
[Bardag-Gorce 2007] Bardag-Gorce, F.; French, B.A.; Joyce, M.; Baires, M.; Montgomery, R.O.; Li, J.; French, S. Histone acetyltransferase p300 modulates gene expression in an epigenetic manner at high blood alcohol levels (2007), Exp. Mol. Pathol., 82, 197-202.
[Karanam 2006] Karanam, B.; Jiang, L.; Wang, L.; Kelleher, N.L.; Cole, P.A. Kinetic and mass spectrometric analysis of p300 histone acetyltransferase domain autoacetylation (2006), J. Biol. Chem., 281, 40292-40301.
[Stimson 2005] Stimson, L.; Rowlands, M.G.; Newbatt, Y.M.; Smith, N.F.; Raynaud, F.I.; Rogers, P.; Bavetsias, V.; Gorsuch, S.; Jarman, M.; Bannister, A.; Kouzarides, T.; McDonald, E.; Workman, P.; Aherne, G.W. Isothiazolones as inhibitors of PCAF and p300 histone acetyltransferase activity (2005), Mol. Cancer Ther., 4, 1521-1532.
[Hilton 2005] Hilton, T.L.; Li, Y.; Dunphy, E.L.; Wang, E.H. TAF1 histone acetyltransferase activity in Sp1 activation of the cyclin D1 promoter (2005), Mol. Cell. Biol., 25, 4321-4332.
[Guidez 2005] Guidez, F.; Howell, L.; Isalan, M.; Cebrat, M.; Alani, R.M.; Ivins, S.; Hormaeche, I.; McConnell, M.J.; Pierce, S.; Cole, P.A.; Licht, J.; Zelent, A. Histone acetyltransferase activity of p300 is required for transcriptional repression by the promyelocytic leukemia zinc finger protein (2005), Mol. Cell. Biol., 25, 5552-5566.
[Ciurciu 2006] Ciurciu, A.; Komonyi, O.; Pankotai, T.; Boros, I.M. The Drosophila histone acetyltransferase Gcn5 and transcriptional adaptor Ada2a are involved in nucleosomal histone H4 acetylation (2006), Mol. Cell. Biol., 26, 9413-9423.
[Barman 2008] Barman, H.K.; Takami, Y.; Nishijima, H.; Shibahara, K.; Sanematsu, F.; Nakayama, T. Histone acetyltransferase-1 regulates integrity of cytosolic histone H3-H4 containing complex (2008), Biochem. Biophys. Res. Commun., 373, 624-630.
[Achour 2009] Achour, M.; Fuhrmann, G.; Alhosin, M.; Ronde, P.; Chataigneau, T.; Mousli, M.; Schini-Kerth, V.B.; Bronner, C. UHRF1 recruits the histone acetyltransferase Tip60 and controls its expression and activity (2009), Biochem. Biophys. Res. Commun., 390, 523-528.
[Dmitriev 2008] Dmitriev, R.I.; Shakhparonov, M.I.; Pestov, N.B. Structure and function of MYST1 histone acetyltransferase in the interactome of animal cells (2008), Biochemistry (Moscow), 73, 839-852.
[Voss 2009] Voss, A.K.; Thomas, T. MYST family histone acetyltransferases take center stage in stem cells and development (2009), Bioessays, 31, 1050-1061.
[Perez-Campo 2009] Perez-Campo, F.M.; Borrow, J.; Kouskoff, V.; Lacaud, G. The histone acetyl transferase activity of monocytic leukemia zinc finger is critical for the proliferation of hematopoietic precursors (2009), Blood, 113, 4866-4874.
[Li 2010] Li, X.; Hu, X.; Patel, B.; Zhou, Z.; Liang, S.; Ybarra, R.; Qiu, Y.; Felsenfeld, G.; Bungert, J.; Huang, S. H4R3 methylation facilitates beta-globin transcription by regulating histone acetyltransferase binding and H3 acetylation (2010), Blood, 115, 2028-2037.
[Katsumoto 2008] Katsumoto, T.; Yoshida, N.; Kitabayashi, I. Roles of the histone acetyltransferase monocytic leukemia zinc finger protein in normal and malignant hematopoiesis (2008), Cancer Sci., 99, 1523-1527.
[Kim 2009a] Kim, W.; Benhamed, M.; Servet, C.; Latrasse, D.; Zhang, W.; Delarue, M.; Zhou, D.X. Histone acetyltransferase GCN5 interferes with the miRNA pathway in Arabidopsis (2009), Cell Res., 19, 899-909.
[Berndsen 2008] Berndsen, C.E.; Denu, J.M. Catalysis and substrate selection by histone/protein lysine acetyltransferases (2008), Curr. Opin. Struct. Biol., 18, 682-689.
[Yang 2010] Yang, J.H.; Freudenreich, C.H. The Rtt109 histone acetyltransferase facilitates error-free replication to prevent CAG/CTG repeat contractions (2010), DNA Repair, 9, 414-420.
[Poveda 2008] Poveda, A.; Sendra, R. Site specificity of yeast histone acetyltransferase B complex in vivo (2008), FEBS J., 275, 2122-2136.
[Miotto 2008] Miotto, B.; Struhl, K. HBO1 histone acetylase is a coactivator of the replication licensing factor Cdt1 (2008), Genes Dev., 22, 2633-2638.
[Decker 2008] Decker, P.V.; Yu, D.Y.; Iizuka, M.; Qiu, Q.; Smith, M.M. Catalytic-site mutations in the MYST family histone acetyltransferase Esa1 (2008), Genetics, 178, 1209-1220.
[Gomez 2008] Gomez, E.B.; Nugent, R.L.; Laria, S.; Forsburg, S.L. Schizosaccharomyces pombe histone acetyltransferase Mst1 (KAT5) is an essential protein required for damage response and chromosome segregation (2008), Genetics, 179, 757-771.
[Chen 2008] Chen, W.; Bacanamwo, M.; Harrison, D.G. Activation of p300 histone acetyltransferase activity is an early endothelial response to laminar shear stress and is essential for stimulation of endothelial nitric-oxide synthase mRNA transcription (2008), J. Biol. Chem., 283, 16293-16298.
[Ravindra 2009] Ravindra, K.C.; Selvi, B.R.; Arif, M.; Reddy, B.A.; Thanuja, G.R.; Agrawal, S.; Pradhan, S.K.; Nagashayana, N.; Dasgupta, D.; Kundu, T.K. Inhibition of lysine acetyltransferase KAT3B/p300 activity by a naturally occurring hydroxynaphthoquinone, plumbagin (2009), J. Biol. Chem., 284, 24453-24464.
[Ko 2009] Ko, M.H.; Puglielli, L. Two endoplasmic reticulum (ER)/ER intermediate compartment-based lysine acetyltransferases post-translationally regulate BACE1 levels (2009), J. Biol. Chem., 284, 2482-2492.
[Cai 2009] Cai, Y.; Jin, J.; Swanson, S.K.; Cole, M.D.; Choi, S.H.; Florens, L.; Washburn, M.P.; Conaway, J.W.; Conaway, R.C. Subunit composition and substrate specificity of a MOF-containing histone acetyltransferase distinct from the male-specific lethal (MSL) complex (2009), J. Biol. Chem., 285, 4268-4272.
[Arif 2009] Arif, M.; Pradhan, S.K.; Thanuja, G.R.; Vedamurthy, B.M.; Agrawal, S.; Dasgupta, D.; Kundu, T.K. Mechanism of p300 specific histone acetyltransferase inhibition by small molecules (2009), J. Med. Chem., 52, 267-277.
[Fillingham 2008] Fillingham, J.; Recht, J.; Silva, A.C.; Suter, B.; Emili, A.; Stagljar, I.; Krogan, N.J.; Allis, C.D.; Keogh, M.C.; Greenblatt, J.F. Chaperone control of the activity and specificity of the histone H3 acetyltransferase Rtt109 (2008), Mol. Cell. Biol., 28, 4342-4353.
[Guelman 2009] Guelman, S.; Kozuka, K.; Mao, Y.; Pham, V.; Solloway, M.J.; Wang, J.; Wu, J.; Lill, J.R.; Zha, J. The double-histone-acetyltransferase complex ATAC is essential for mammalian development (2009), Mol. Cell. Biol., 29, 1176-1188.
[Ginsburg 2009] Ginsburg, D.S.; Govind, C.K.; Hinnebusch, A.G. NuA4 lysine acetyltransferase Esa1 is targeted to coding regions and stimulates transcription elongation with Gcn5 (2009), Mol. Cell. Biol., 29, 6473-6487.
[Cohen 2009] Cohen, R.; Schocken, J.; Kaldis, A.; Vlachonasios, K.E.; Hark, A.T.; McCain, E.R. The histone acetyltransferase GCN5 affects the inflorescence meristem and stamen development in Arabidopsis (2009), Planta, 230, 1207-1221.
[Arnold 2011] Arnold, K.M.; Lee, S.; Denu, J.M. Processing mechanism and substrate selectivity of the core NuA4 histone acetyltransferase complex (2011), Biochemistry, 50, 727-737.
[Pavangadkar 2010] Pavangadkar, K.; Thomashow, M.F.; Triezenberg, S.J. Histone dynamics and roles of histone acetyltransferases during cold-induced gene regulation in Arabidopsis (2010), Plant Mol. Biol., 74, 183-200.
[Liu 2013] Liu, Z.; Luo, X.; Liu, L.; Zhao, W.; Guo, S.; Guo, Y.; Wang, N.; He, H.; Liao, X.; Ma, W.; Zhou, H.; Zhang, T. Histone acetyltransferase p300 promotes MKL1-mediated transactivation of catechol-O-methyltransferase gene (2013), Acta Biochim. Biophys. Sin. (Shanghai), 45, 1002-1010.
[Secci 2014] Secci, D.; Carradori, S.; Bizzarri, B.; Bolasco, A.; Ballario, P.; Patramani, Z.; Fragapane, P.; Vernarecci, S.; Canzonetta, C.; Filetici, P. Synthesis of a novel series of thiazole-based histone acetyltransferase inhibitors (2014), Bioorg. Med. Chem., 22, 1680-1689.
[Simo-Riudalbas 2015] Simo-Riudalbas, L.; Perez-Salvia, M.; Setien, F.; Villanueva, A.; Moutinho, C.; Martinez-Cardus, A.; Moran, S.; Berdasco, M.; Gomez, A.; Vidal, E.; Soler, M.; Heyn, H.; Vaquero, A.; de la Torre, C.; Barcelo-Batllori, S.; Vidal, A.; Roz, L.; Pastorino, U.; Szakszon, K.; Borck, G.; Moura, C.S.; Carneiro, F.; Zondervan, I.; Savola, S.; Iwakawa, R.; Kohno, T.; Yokota, J.; Esteller, M. KAT6B is a tumor suppressor histone H3 lysine 23 acetyltransferase undergoing genomic loss in small cell lung cancer (2015), Cancer Res., 75, 3936-3945.
[Wapenaar 2015] Wapenaar, H.; van der Wouden, P.E.; Groves, M.R.; Rotili, D.; Mai, A.; Dekker, F.J. Enzyme kinetics and inhibition of histone acetyltransferase KAT8 (2015), Eur. J. Med. Chem., 105, 289-296.
[Chen 2013] Chen, L.; Wei, T.; Si, X.; Wang, Q.; Li, Y.; Leng, Y.; Deng, A.; Chen, J.; Wang, G.; Zhu, S.; Kang, J. Lysine acetyltransferase GCN5 potentiates the growth of non-small cell lung cancer via promotion of E2F1, cyclin D1, and cyclin E1 expression (2013), J. Biol. Chem., 288, 14510-14521.
[Hu 2015] Hu, Z.; Song, N.; Zheng, M.; Liu, X.; Liu, Z.; Xing, J.; Ma, J.; Guo, W.; Yao, Y.; Peng, H.; Xin, M.; Zhou, D.X.; Ni, Z.; Sun, Q. Histone acetyltransferase GCN5 is essential for heat stress-responsive gene activation and thermotolerance in Arabidopsis (2015), Plant J., 84, 1178-1191.
[Han 2017] Han, Z.; Chou, C.W.; Yang, X.; Bartlett, M.G.; Zheng, Y.G. Profiling cellular substrates of lysine acetyltransferases GCN5 and p300 with orthogonal labeling and click chemistry (2017), ACS Chem. Biol., 12, 1547-1555 .
[Shrimp 2016] Shrimp, J.H.; Sorum, A.W.; Garlick, J.M.; Guasch, L.; Nicklaus, M.C.; Meier, J.L. Characterizing the covalent targets of a small molecule inhibitor of the lysine acetyltransferase P300 (2016), ACS Med. Chem. Lett., 7, 151-155 .
[Jeffers 2016b] Jeffers, V.; Gao, H.; Checkley, L.A.; Liu, Y.; Ferdig, M.T.; Sullivan, W.J. Garcinol inhibits GCN5-mediated lysine acetyltransferase activity and prevents replication of the parasite Toxoplasma gondii (2016), Antimicrob. Agents Chemother., 60, 2164-2170 .
[Ouyang 2019] Ouyang, C.; Mu, J.; Lu, Q.; Li, J.; Zhu, H.; Wang, Q.; Zou, M.H.; Xie, Z. Autophagic degradation of KAT2A/GCN5 promotes directional migration of vascular smooth muscle cells by reducing TUBA/alpha-tubulin acetylation (2019), Autophagy, 2019, 1-18 .
[Aquea 2017] Aquea, F.; Timmermann, T.; Herrera-Vasquez, A. Chemical inhibition of the histone acetyltransferase activity in Arabidopsis thaliana (2017), Biochem. Biophys. Res. Commun., 483, 664-668 .
[Valerio 2017] Valerio, D.; Xu, H.; Eisold, M.; Woolthuis, C.; Pandita, T.; Armstrong, S. Histone acetyltransferase activity of MOF is required for adult but not early fetal hematopoiesis in mice (2017), Blood, 129, 48-59 .
[Liu 2019a] Liu, Y.; Bao, C.; Wang, L.; Han, R.; Beier, U.H.; Akimova, T.; Cole, P.A.; Dent, S.Y.R.; Hancock, W.W. Complementary roles of GCN5 and PCAF in Foxp3+ T-regulatory cells (2019), Cancers (Basel), 11, 554 .
[Wang 2017] Wang, Y.; Yun, C.; Gao, B.; Xu, Y.; Zhang, Y.; Wang, Y.; Kong, Q.; Zhao, F.; Wang, C.R.; Dent, S.Y.R.; Wang, J.; Xu, X.; Li, H.B.; Fang, D. The lysine acetyltransferase GCN5 is required for iNKT cell development through EGR2 acetylation (2017), Cell Rep., 20, 600-612 .
[Lan 2020] Lan, R.; Wang, Q. Deciphering structure, function and mechanism of lysine acetyltransferase HBO1 in protein acetylation, transcription regulation, DNA replication and its oncogenic properties in cancer (2020), Cell. Mol. Life Sci., 77, 637-649 .
[Ngo 2019] Ngo, L.; Brown, T.; Zheng, Y.G. Bisubstrate inhibitors to target histone acetyltransferase 1 (2019), Chem. Biol. Drug Des., 93, 865-873 .
[Madia 2017] Madia, V.; Benedetti, R.; Barreca, M.; Ngo, L.; Pescatori, L.; Messore, A.; Pupo, G.; Saccoliti, F.; Valente, S.; Mai, A.; Scipione, L.; Zheng, Y.; Tintori, C.; Botta, M.; Cecchetti, V.; Altucci, L.; Di Santo, R.; Costi, R. Structure-activity relationships on cinnamoyl derivatives as inhibitors of p300 histone acetyltransferase (2017), ChemMedChem, 12, 1359-1368 .
[Yin 2017] Yin, S.; Jiang, X.; Jiang, H.; Gao, Q.; Wang, F.; Fan, S.; Khan, T.; Jabeen, N.; Khan, M.; Ali, A.; Xu, P.; Pandita, T.; Fan, H.; Zhang, Y.; Shi, Q. Histone acetyltransferase KAT8 is essential for mouse oocyte development by regulating reactive oxygen species levels (2017), Development, 144, 2165-2174 .
[Kumar 2017] Kumar, A.; Bhowmick, K.; Vikramdeo, K.; Mondal, N.; Subbarao, N.; Dhar, S. Designing novel inhibitors against histone acetyltransferase (HAT  GCN5) of Plasmodium falciparum (2017), Eur. J. Med. Chem., 138, 26-37 .
[Zhang 2018b] Zhang, R.; Wang, J.; Zhao, L.; Liu, S.; Du, D.; Ding, H.; Chen, S.; Yue, L.; Liu, Y.C.; Zhang, C.; Liu, H.; Luo, C. Identification of novel inhibitors of histone acetyltransferase hMOF through high throughput screening (2018), Eur. J. Med. Chem., 157, 867-876 .
[Huang 2019] Huang, M.; Huang, J.; Zheng, Y.; Sun, Q. Histone acetyltransferase inhibitors An overview in synthesis, structure-activity relationship and molecular mechanism (2019), Eur. J. Med. Chem., 178, 259-286 .
[Fiorentino 2018] Fiorentino, F.; Mai, A.; Rotili, D. Lysine acetyltransferase inhibitors structure-activity relationships and potential therapeutic implications (2018), Future Med. Chem., 10, 1067-1091 .
[Thorsheim 2016] Thorsheim, K.; Persson, A.; Siegbahn, A.; Tykesson, E.; Westergren-Thorsson, G.; Mani, K.; Ellervik, U. Disubstituted naphthyl beta-D-xylopyranosides Synthesis, GAG priming, and histone acetyltransferase (HAT) inhibition (2016), Glycoconj. J., 33, 245-257 .
[Inagaki 2016b] Inagaki, Y.; Shiraki, K.; Sugimoto, K.; Yada, T.; Tameda, M.; Ogura, S.; Yamamoto, N.; Takei, Y.; Ito, M. Epigenetic regulation of proliferation and invasion in hepatocellular carcinoma cells by CBP/p300 histone acetyltransferase activity (2016), Int. J. Oncol., 48, 533-540 .
[Rouble 2018] Rouble, A.N.; Hawkins, L.J.; Storey, K.B. Roles for lysine acetyltransferases during mammalian hibernation (2018), J. Therm. Biol., 74, 71-76 .
[Vo 2020] Vo, T.T.L.; Park, J.H.; Lee, E.J.; Nguyen, Y.T.K.; Han, B.W.; Nguyen, H.T.T.; Mun, K.C.; Ha, E.; Kwon, T.K.; Kim, K.W.; Jeong, C.H.; Seo, J.H. Characterization of lysine acetyltransferase activity of recombinant human ARD1/NAA10 (2020), Molecules, 25, 588 .
[Tao 2017] Tao, Y.; Zhong, C.; Zhu, J.; Xu, S.; Ding, J. Structural and mechanistic insights into regulation of HBO1 histone acetyltransferase activity by BRPF2 (2017), Nucleic Acids Res., 45, 5707-5719 .
[Lu Vo 2017] Lu Vo, T.; Park, J.; Seo, J.; Lee, E.; Choi, H.; Bae, S.; Le, H.; An, S.; Lee, H.; Wee, H.; Kim, K. ARD1-mediated aurora kinase A acetylation promotes cell proliferation and migration (2017), Oncotarget, 8, 57216-57230 .
[Rollins 2017] Rollins, M.; Huard, S.; Morettin, A.; Takuski, J.; Pham, T.T.; Fullerton, M.D.; Cote, J.; Baetz, K. Lysine acetyltransferase NuA4 and acetyl-CoA regulate glucose-deprived stress granule formation in Saccharomyces cerevisiae (2017), PLoS Genet., 13, e1006626 .
[Carabetta 2019] Carabetta, V.J.; Greco, T.M.; Cristea, I.M.; Dubnau, D. YfmK is an Nepsilon-lysine acetyltransferase that directly acetylates the histone-like protein HBsu in Bacillus subtilis (2019), Proc. Natl. Acad. Sci. USA, 116, 3752-3757 .
[Deng 2016] Deng, W.; Wang, C.; Zhang, Y.; Xu, Y.; Zhang, S.; Liu, Z.; Xue, Y. GPS-PAIL prediction of lysine acetyltransferase-specific modification sites from protein sequences (2016), Sci. Rep., 6, 39787 .
[Lamparter 2016] Lamparter, C.; Winn, L. Valproic acid exposure decreases Cbp/p300 protein expression and histone acetyltransferase activity in P19 cells (2016), Toxicol. Appl. Pharmacol., 306, 69-78 .